robustaside B
Rattus norvegicus, Comparative Toxicogenomics Database, MeSH C578580

Effects on cell and tissue processes:
- [robustaside B affects mitochondrial permeability transition pore complex] which results in increased channel activity, in Liver, Mitochondria (PMID 24026541)
- robustaside B inhibits the reaction [[Calcium affects mitochondrial permeability transition pore complex] which results in increased channel activity], in Liver, Mitochondria (PMID 24026541)
- robustaside B inhibits the reaction [[[ammonium ferrous sulfate co-treated with Ascorbic Acid] affects lipid catabolic process] which results in increased abundance of Thiobarbituric Acid Reactive Substances], in Liver, Mitochondria (PMID 24026541)
- robustaside B affects mitochondrial permeability transition pore complex, in Liver, Mitochondria (PMID 24026541)
